Cd163 (MGI:MGI:2135946)
GO-CAM causal activity model. Organism: Mus musculus.

Annotated activities:
- Cd163 has scavenger receptor activity [sequence orthology: PMID 11345593]